Prochlorperazine (JAN/USP/INN)
KEGG drug D00493
Also called: Compro (TN)

Properties
* Formula: C20H24ClN3S
* Exact mass: 373.1379
* Mol weight: 373.94

Efficacy
* Antipsychotic, Anti-emetic, Dopamine D2 receptor antagonist

Targets
* DRD2

Pathways of the targets
* Neuroactive ligand-receptor interaction (hsa04080)
* Dopaminergic synapse (hsa04728)

Class
* Neuropsychiatric agent
* DG01478  Dopamine antagonist
* DG01474  Dopamine D2-receptor antagonist
* DG03200  Antipsychotic agent
* DG01905  Phenothiazine antipsychotics

Classification
* Anatomical Therapeutic Chemical (ATC) classification > N NERVOUS SYSTEM > N05 PSYCHOLEPTICS > N05A ANTIPSYCHOTICS > N05AB Phenothiazines with piperazine structure > N05AB04 Prochlorperazine
* USP drug classification > Antiemetics > Antiemetics, Other > Prochlorperazine
* USP drug classification > Antipsychotics > 1st Generation/Typical > Prochlorperazine
* Drug groups > Neuropsychiatric agent > DG01478  Dopamine antagonist > DG01474  Dopamine D2-receptor antagonist > DG00876  Prochlorperazine
* Drug groups > Neuropsychiatric agent > DG03200  Antipsychotic agent > DG01905  Phenothiazine antipsychotics > DG00876  Prochlorperazine
* Target-based classification of drugs > G Protein-coupled receptors > Rhodopsin family > Dopamine > DRD2

Comment
* Phenothiazine derivative
* Same as: C07403
* ATC code: N05AB04
* Chemical structure group: DG00876
* Product (DG00876): D00493<US> D00479<JP/US> D02022<JP> D02609<US>

Cross-references
* CAS: 58-38-8
* PubChem: 7847559
* ChEBI: 8435
* PDB-CCD: P77[PDBj]
* LigandBox: D00493
* J-GLOBAL: J1.386B
